Pathway: 7-cyano-7-deazaguanine biosynthesis
Organism: Chromohalobacter israelensis (strain ATCC BAA-138 / DSM 3043 / CIP 106854 / NCIMB 13768 / 1H11) (Chromohalobacter salexigens)

Class: Purine metabolism

Member: 7-cyano-7-deazaguanine synthase, gene queC (Csal_2038), UniProt Q1QVW9, EC 6.3.4.20
  7-carboxy-7-carbaguanine + NH4(+) + 2 ATP => 7-cyano-7-carbaguanine + 2 AMP + 2 diphosphate + 2 H(+) [RHEA:27982]
  7-carboxy-7-carbaguanine + ATP + H(+) => 7-carboxyadenylyl-7-carbaguanine + diphosphate [RHEA:85175]
  7-carboxyadenylyl-7-carbaguanine + NH4(+) => 7-amido-7-carbaguanine + AMP + 2 H(+) [RHEA:85179]
  7-amido-7-carbaguanine + ATP => 7-iminomethyladenylyl-7-carbaguanine + diphosphate [RHEA:85183]
  7-iminomethyladenylyl-7-carbaguanine => 7-cyano-7-carbaguanine + AMP + H(+) [RHEA:85187]
  Cofactors: Zn(2+)
  Function: Catalyzes the ATP-dependent conversion of 7-carboxy-7-deazaguanine (CDG) to 7-cyano-7-deazaguanine (preQ(0)).
  Evidence for the pathway: by sequence model
